References for The Lead Resistance Fusion Protein (PbrBC) Family (TC 9.B.105)

Ghachi, M.E., N. Howe, R. Auger, A. Lambion, A. Guiseppi, F. Delbrassine, G. Manat, S. Roure, S. Peslier, E. Sauvage, L. Vogeley, J.C. Rengifo-Gonzalez, P. Charlier, D. Mengin-Lecreulx, M. Foglino, T. Touzé, M. Caffrey, and F. Kerff. (2017). Crystal structure and biochemical characterization of the transmembrane PAP2 type phosphatidylglycerol phosphate phosphatase from Bacillus subtilis. Cell Mol Life Sci. [Epub: Ahead of Print]
Hug, L.A., B.J. Baker, K. Anantharaman, C.T. Brown, A.J. Probst, C.J. Castelle, C.N. Butterfield, A.W. Hernsdorf, Y. Amano, K. Ise, Y. Suzuki, N. Dudek, D.A. Relman, K.M. Finstad, R. Amundson, B.C. Thomas, and J.F. Banfield. (2016). A new view of the tree of life. Nat Microbiol 1: 16048.
Hynninen, A., T. Touzé, L. Pitkänen, D. Mengin-Lecreulx, and M. Virta. (2009). An efflux transporter PbrA and a phosphatase PbrB cooperate in a lead-resistance mechanism in bacteria. Mol. Microbiol. 74: 384-394.
Moll, R.G. and G. Schäfer. (2004). Novel functional aspects of the membrane-bound exo-pyrophosphatase of the hyperthermoacidophilic archaeon Sulfolobus are provided by analysis of its gene and the adjacent gene cluster. J. Bioenerg. Biomembr. 36: 143-150.
Salvador, G.A., S.J. Pasquaré, M.G. Ilincheta de Boschero, and N.M. Giusto. (2002). Differential modulation of phospholipase D and phosphatidate phosphohydrolase during aging in rat cerebral cortex synaptosomes. Exp Gerontol 37: 543-552.
Sigal, Y.J., M.I. McDermott, and A.J. Morris. (2005). Integral membrane lipid phosphatases/phosphotransferases: common structure and diverse functions. Biochem. J. 387: 281-293.
Taghavi, S., C. Lesaulnier, S. Monchy, R. Wattiez, M. Mergeay, and D. van der Lelie. (2009). Lead(II) resistance in Cupriavidus metallidurans CH34: interplay between plasmid and chromosomally-located functions. Antonie Van Leeuwenhoek 96: 171-182.
Wu, W.I., Y. Liu, B. Riedel, J.B. Wissing, A.S. Fischl, and G.M. Carman. (1996). Purification and characterization of diacylglycerol pyrophosphate phosphatase from Saccharomyces cerevisiae. J. Biol. Chem. 271: 1868-1876.